7beta-hydroxycholesterol (cpd39870) in ModelSEED biochemistry

formula C27H46O2, charge 0; SMILES CC(C)CCC[C@@H](C)[C@H]1CC[C@H]2[C@@H]3[C@@H](O)C=C4C[C@@H](O)CC[C@]4(C)[C@H]3CC[C@]12C; InChIKey OYXZMSRRJOYLLO-KGZHIOMZSA-N

Synonyms: (3beta,7beta)-cholest-5-ene-3,7-diol; 7-HYDROXYCHOLESTEROL; cholest-5-ene-3beta,7beta-diol

ChEBI 42989

Formed in:
- H2O [inside] + ATP [inside] + 7beta-hydroxycholesterol [inside] => ADP [inside] + Phosphate [inside] + H+ [inside] + 7beta-hydroxycholesterol [outside] (rxn51066)
- NADPH + H+ + 3beta-hydroxycholest-5-en-7-one <=> NADP + 7beta-hydroxycholesterol (rxn56569)